Organism: Homo sapiens

Subunits:
DNA mismatch repair protein Msh2 (MSH2, UniProt P43246). Component of the post-replicative DNA mismatch repair system (MMR). Forms two different heterodimers: MutS alpha (MSH2-MSH6 heterodimer) and MutS beta (MSH2-MSH3 heterodimer) which binds to DNA mismatches thereby initiating DNA repair. When bound, heterodimers bend the DNA helix and shields approximately 20 base pairs. MutS alpha recognizes single base mismatches and dinucleotide insertion-deletion loops (IDL) in the DNA. MutS beta recognizes larger insertion-deletion loops up to 13 nucleotides long. After mismatch binding, MutS alpha or beta forms a ternary complex with the MutL alpha heterodimer, which is thought to be responsible for directing the downstream MMR events, including strand discrimination, excision, and resynthesis. ATP binding and hydrolysis play a pivotal role in mismatch repair functions. The ATPase activity associated with MutS alpha regulates binding similar to a molecular switch: mismatched DNA provokes ADP-->ATP exchange, resulting in a discernible conformational transition that converts MutS alpha into a sliding clamp capable of hydrolysis-independent diffusion along the DNA backbone. This transition is crucial for mismatch repair. MutS alpha may also play a role in DNA homologous recombination repair. In melanocytes may modulate both UV-B-induced cell cycle regulation and apoptosis.
DNA mismatch repair protein Msh6 (MSH6, UniProt P52701). Component of the post-replicative DNA mismatch repair system (MMR). Heterodimerizes with MSH2 to form MutS alpha, which binds to DNA mismatches thereby initiating DNA repair. When bound, MutS alpha bends the DNA helix and shields approximately 20 base pairs, and recognizes single base mismatches and dinucleotide insertion-deletion loops (IDL) in the DNA. After mismatch binding, forms a ternary complex with the MutL alpha heterodimer, which is thought to be responsible for directing the downstream MMR events, including strand discrimination, excision, and resynthesis. ATP binding and hydrolysis play a pivotal role in mismatch repair functions. The ATPase activity associated with MutS alpha regulates binding similar to a molecular switch: mismatched DNA provokes ADP-->ATP exchange, resulting in a discernible conformational transition that converts MutS alpha into a sliding clamp capable of hydrolysis-independent diffusion along the DNA backbone. This transition is crucial for mismatch repair. MutS alpha may also play a role in DNA homologous recombination repair. Recruited on chromatin in G1 and early S phase via its PWWP domain that specifically binds trimethylated 'Lys-36' of histone H3 (H3K36me3): early recruitment to chromatin to be replicated allowing a quick identification of mismatch repair to initiate the DNA mismatch repair reaction.
Protein kinase C zeta type (PRKCZ, UniProt Q05513), EC 2.7.11.13. PKC is activated by diacylglycerol which in turn phosphorylates a range of cellular proteins. PKC also serves as the receptor for phorbol esters, a class of tumor promoters. Subunit of a quaternary complex that plays a central role in epithelial cell polarization

Enzyme or complex: MutS-alpha-PK-zeta complex